Schematic diagram showing the results of ras activation by Grb2
Regulation of Vascular Smooth Muscle Cell Growth Targeting the Final Common Pathway. Angela M. Taylor, et al. Arterioscler Thromb Vasc Biol. 2003 Oct 1;23(10):1717-1720. PMC2952500, Figure

Schematic diagram showing the results of ras activation by Grb2. Grb2 translocates from the cytosol to the cell membrane, binds to the internal portion of receptor tyrosine kinases and facilitates ras activation by delivering SOS, the guanine nucleotide exchange factor to ras. Activation of ras results in the triggering of several intra-cellular signaling cascades and the secondary activation of other kinases regulating gene expression and cell cycle progression. Grb2, critical effectors downstream (boxes) and regulators of gene expression in the nucleus are all potential therapeutic targets. PDGF indicates platelet derived growth factor; bFGF, basic fibroblast growth factor; EGF, epidermal growth factor; ATP, adenosine triphosphate; PI3 kinase, phosphatidylinositol-3′ kinase; ralGDS, ral guanine nucleotide dissociation stimulator; ERK, extracellular signal-regulated kinase; MAPK, mitogen-activated protein kinase; JNK, c-Jun-NH2-terminal kinase; PCNA, proliferating cell nuclear antigen.

Automatic matches of the figure's words to Homo sapiens gene names (unchecked): GRB2, GATA6, PCNA, EGF, PI3, RALGDS
